MNXR109034: reaction in the MetaNetX namespace

Reaction: Reduced acceptor + 7-dehydrodesmosterol = 5alpha-cholesta-7,24-dien-3beta-ol + Acceptor
Not balanced or not checked.
Compounds:
- Reduced acceptor (MNXM1102419; keggC:C00030)
- 7-dehydrodesmosterol (MNXM941; chebi:27910), C27H42O, charge 0, SMILES CC(C)=CCC[C@@H](C)[C@H]1CC[C@H]2C3=CC=C4C[C@@H](O)CC[C@]4(C)[C@H]3CC[C@]12C
- 5alpha-cholesta-7,24-dien-3beta-ol (MNXM730468; chebi:16290), C27H44O, charge 0, SMILES CC(C)=CCC[C@@H](C)[C@H]1CC[C@H]2C3=CC[C@H]4C[C@@H](O)CC[C@]4(C)[C@H]3CC[C@]12C
- Acceptor (MNXM8975; keggC:C00028)

The same reaction in each source database:
- KEGG R04667: 7-Dehydrodesmosterol + Reduced acceptor <=> 5alpha-Cholesta-7,24-dien-3beta-ol + Acceptor
